# Mitogen-activated protein kinase 7 (gene MAPK7, UniProt A5PKJ4, BMDBP01143)

Organism: Bos taurus
Type: enzyme
EC: 2.7.11.24
General function: Involved in ATP binding
Specific function: Plays a role in various cellular processes such as proliferation, differentiation and cell survival. The upstream activator of MAPK7 is the MAPK kinase MAP2K5. Upon activation, it translocates to the nucleus and phosphorylates various downstream targets including MEF2C. EGF activates MAPK7 through a Ras-independent and MAP2K5-dependent pathway. May have a role in muscle cell differentiation. May be important for endothelial function and maintenance of blood vessel integrity. MAP2K5 and MAPK7 interact specifically with one another and not with MEK1/ERK1 or MEK2/ERK2 pathways. Phosphorylates SGK1 at Ser-78 and this is required for growth factor-induced cell cycle progression (By similarity). Involved in the regulation of p53/TP53 by disrupting the PML-MDM2 interaction (By similarity).

## Associated metabolites
Magnesium; ADP

## Pathways
GnRH Signaling Pathway (SMP0120925)